Reaction of adenylation enzymes
The Crystal Structure of the Adenylation Enzyme VinN Reveals a Unique β-Amino Acid Recognition Mechanism. Akimasa Miyanaga, et al. J Biol Chem. 2014 Nov 7;289(45):31448-31457. PMC4223343, F1

Reaction of adenylation enzymes. A, reactions of α-amino acid adenylation enzymes PheA and SlgN1 and β-amino acid adenylation enzyme VinN. B, biosynthetic pathway of vicenistatin, including the VinN reaction. The 3-amino-2-methylpropionate unit is shown in red. ACP, acyl carrier protein; PKS, polyketide synthase; KS, ketosynthase; AT, acyltransferase; DH, dehydratase; KR, ketoreductase; TE, thioesterase.
